Reaction: hydrogen sulfide (MNXM1366460) + H(+) (MNXM1) + L-serine (MNXM737787) = L-cysteine (MNXM738068) + H2O (WATER)
Mass and charge balanced.
Compounds:
- hydrogen sulfide (MNXM1366460; chebi:29919), HS, charge -1, SMILES [H][S-]
- H(+) (MNXM1; mnx:PROTON), H, charge 1, SMILES [H+]
- L-serine (MNXM737787; chebi:33384), C3H7NO3, charge 0, SMILES [NH3+][C@@H](CO)C(=O)[O-]
- L-cysteine (MNXM738068; chebi:35235), C3H7NO2S, charge 0, SMILES [NH3+][C@@H](CS)C(=O)[O-]
- H2O (WATER; mnx:WATER), H2O, charge 0, SMILES [H]O[H]

The same reaction in each source database:
- BiGG: L-Cysteine + H2O H2O = Hydrogen sulfide + L-Serine
- BiGG: L-Cysteine + H2O H2O = H+ + Hydrogen sulfide + L-Serine
- BiGG: L-Cysteine + H2O H2O = H+ + L-Serine + Hydrosulfide
- KEGG: L-Serine + Hydrogen sulfide <=> L-Cysteine + H2O
- MetaCyc: L-cysteine + H2O <=> L-serine + hydrogen sulfide
- ModelSEED: L-Serine + H+ + H2S = H2O + L-Cysteine
- VMH: Hydrogen sulfide + L-serine => Water + L-cysteine
- VMH: h + L-serine + hydrosulfide => Water + L-cysteine

Names: L-cysteine; L-serine hydro-lyase (adding hydrogen sulfide, L-cysteine-forming); L-Serine hydro-lyase (adding homocysteine) Glycine, serine and threonine metabolism; R00891; cystathionine beta-synthase; cystathionine gamma-lyase
EC numbers: 4.2.1.22 (cystathionine beta-synthase); 4.4.1.1 (cystathionine gamma-lyase)
Source identifiers: BiGG CYS, BiGG SHL_c, BiGG r0210, KEGG R00891, MetaCyc RXN-19038, ModelSEED rxn05909, VMH CYSTS2, VMH r0210
MetaNetX MNXR96986
